cinerubine A
organism not stated, Comparative Toxicogenomics Database, MeSH C000481

Cinerubine A results in decreased activity of protein:
- NR3C1 (PMID 19255438)
